Tretinoin (part 2 of 10)
Mus musculus, Comparative Toxicogenomics Database, MeSH D014212

- [bisphenol F co-treated with Tretinoin] results in decreased expression of ANGPTL4 mRNA (PMID 30951980)
- [bisphenol S co-treated with Tretinoin] results in decreased expression of ANGPTL4 mRNA (PMID 30951980)
- [mono-(2-ethylhexyl)phthalate co-treated with Tretinoin] results in increased expression of ANGPTL8 mRNA (PMID 36189433)
- [mono-(2-ethylhexyl)phthalate co-treated with Tretinoin] results in increased expression of ANK3 mRNA (PMID 36189433)
- [mono-(2-ethylhexyl)phthalate co-treated with Tretinoin] results in increased expression of ANKRD34B mRNA (PMID 36189433)
- [mono-(2-ethylhexyl)phthalate co-treated with Tretinoin] results in decreased expression of ANKRD63 mRNA (PMID 36189433)
- [bisphenol F co-treated with Tretinoin] results in decreased expression of ANO3 mRNA (PMID 30951980)
- [mono-(2-ethylhexyl)phthalate co-treated with Tretinoin] results in increased expression of ANO9 mRNA (PMID 36189433)
- [bisphenol A co-treated with Tretinoin] results in decreased expression of ANXA1 mRNA (PMID 30951980)
- [bisphenol F co-treated with Tretinoin] results in decreased expression of ANXA1 mRNA (PMID 30951980)
- [bisphenol S co-treated with Tretinoin] results in decreased expression of ANXA1 mRNA (PMID 30951980)
- [bisphenol F co-treated with Tretinoin] results in decreased expression of ANXA2 mRNA (PMID 30951980)
- [bisphenol A co-treated with Tretinoin] results in decreased expression of ANXA3 mRNA (PMID 30951980)
- [bisphenol F co-treated with Tretinoin] results in decreased expression of ANXA3 mRNA (PMID 30951980)
- [bisphenol F co-treated with Tretinoin] results in decreased expression of ANXA5 mRNA (PMID 30951980)
- [bisphenol A co-treated with Tretinoin] results in decreased expression of ANXA6 mRNA (PMID 30951980)
- [bisphenol F co-treated with Tretinoin] results in decreased expression of ANXA6 mRNA (PMID 30951980)
- [bisphenol F co-treated with Tretinoin] results in decreased expression of ANXA7 mRNA (PMID 30951980)
- [mono-(2-ethylhexyl)phthalate co-treated with Tretinoin] results in increased expression of ANXA9 mRNA (PMID 36189433)
- [bisphenol F co-treated with Tretinoin] results in decreased expression of AP5S1 mRNA (PMID 30951980)
- [mono-(2-ethylhexyl)phthalate co-treated with Tretinoin] results in decreased expression of APBA2 mRNA (PMID 36189433)
- AGN 193109 inhibits the reaction [Tretinoin results in increased expression of APOE mRNA] (PMID 16505366)
- [mono-(2-ethylhexyl)phthalate co-treated with Tretinoin] results in decreased expression of AQP12 mRNA (PMID 36189433)
- [bisphenol S co-treated with Tretinoin] results in decreased expression of ARAP1 mRNA (PMID 30951980)
- [mono-(2-ethylhexyl)phthalate co-treated with Tretinoin] results in increased expression of ARAP2 mRNA (PMID 36189433)
- [mono-(2-ethylhexyl)phthalate co-treated with Tretinoin] results in decreased expression of ARHGAP9 mRNA (PMID 36189433)
- [mono-(2-ethylhexyl)phthalate co-treated with Tretinoin] results in decreased expression of ARHGEF37 mRNA (PMID 36189433)
- [mono-(2-ethylhexyl)phthalate co-treated with Tretinoin] results in decreased expression of ARHGEF4 mRNA (PMID 36189433)
- [bisphenol F co-treated with Tretinoin] results in decreased expression of ARHGEF5 mRNA (PMID 30951980)
- [bisphenol S co-treated with Tretinoin] results in decreased expression of ARHGEF5 mRNA (PMID 30951980)
- [bisphenol A co-treated with Tretinoin] results in increased expression of ARHGEF6 mRNA (PMID 30951980)
- [mono-(2-ethylhexyl)phthalate co-treated with Tretinoin] results in increased expression of ARL4D mRNA (PMID 36189433)
- [bisphenol F co-treated with Tretinoin] results in decreased expression of ARPC1B mRNA (PMID 30951980)
- [mono-(2-ethylhexyl)phthalate co-treated with Tretinoin] results in decreased expression of ASB14 mRNA (PMID 36189433)
- [mono-(2-ethylhexyl)phthalate co-treated with Tretinoin] results in decreased expression of ASIC4 mRNA (PMID 36189433)
- [mono-(2-ethylhexyl)phthalate co-treated with Tretinoin] results in increased expression of ASNS mRNA (PMID 36189433)
- [mono-(2-ethylhexyl)phthalate co-treated with Tretinoin] results in decreased expression of ASPN mRNA (PMID 36189433)
- [bisphenol A co-treated with Tretinoin] results in decreased expression of ASS1 mRNA (PMID 30951980)
- [bisphenol F co-treated with Tretinoin] results in decreased expression of ASS1 mRNA (PMID 30951980)
- [mono-(2-ethylhexyl)phthalate co-treated with Tretinoin] results in decreased expression of ASS1 mRNA (PMID 36189433)
- [bisphenol A co-treated with Tretinoin] results in decreased expression of ATF3 mRNA (PMID 30951980)
- [bisphenol F co-treated with Tretinoin] results in decreased expression of ATF3 mRNA (PMID 30951980)
- [bisphenol S co-treated with Tretinoin] results in decreased expression of ATF3 mRNA (PMID 30951980)
- [bisphenol A co-treated with Tretinoin] results in decreased expression of ATP5MC1 mRNA (PMID 30951980)
- [bisphenol S co-treated with Tretinoin] results in decreased expression of ATP5MC1 mRNA (PMID 30951980)
- [bisphenol A co-treated with Tretinoin] results in decreased expression of ATP5MC2 mRNA (PMID 30951980)
- [bisphenol S co-treated with Tretinoin] results in decreased expression of ATP5MC2 mRNA (PMID 30951980)
- [mono-(2-ethylhexyl)phthalate co-treated with Tretinoin] results in decreased expression of ATP6V0A4 mRNA (PMID 36189433)
- [bisphenol F co-treated with Tretinoin] results in increased expression of ATP6V0C mRNA (PMID 30951980)
- [bisphenol S co-treated with Tretinoin] results in decreased expression of ATP6V0C mRNA (PMID 30951980)
- [mono-(2-ethylhexyl)phthalate co-treated with Tretinoin] results in decreased expression of ATP6V1C2 mRNA (PMID 36189433)
- [mono-(2-ethylhexyl)phthalate co-treated with Tretinoin] results in increased expression of ATP8B1 mRNA (PMID 36189433)
- [mono-(2-ethylhexyl)phthalate co-treated with Tretinoin] results in increased expression of AURKC mRNA (PMID 36189433)
- [mono-(2-ethylhexyl)phthalate co-treated with Tretinoin] results in increased expression of AVPR1A mRNA (PMID 36189433)
- [bisphenol F co-treated with Tretinoin] results in decreased expression of AXL mRNA (PMID 30951980)
- [bisphenol F co-treated with Tretinoin] results in decreased expression of B2M mRNA (PMID 30951980)
- [mono-(2-ethylhexyl)phthalate co-treated with Tretinoin] results in decreased expression of B3GAT1 mRNA (PMID 36189433)
- [mono-(2-ethylhexyl)phthalate co-treated with Tretinoin] results in decreased expression of B4GALNT3 mRNA (PMID 36189433)
- [bisphenol F co-treated with Tretinoin] results in decreased expression of B4GALT1 mRNA (PMID 30951980)
- 2,4,5,2',4',5'-hexachlorobiphenyl affects the reaction [Tretinoin affects the expression of B4GALT5 mRNA] (PMID 34627992)
- 3,3'-dichlorobiphenyl affects the reaction [Tretinoin affects the expression of B4GALT5 mRNA] (PMID 34627992)
- 3,3'-dichlorobiphenyl affects the reaction [Tretinoin affects the expression of B4GALT6 mRNA] (PMID 34627992)
- [mono-(2-ethylhexyl)phthalate co-treated with Tretinoin] results in decreased expression of BACE2 mRNA (PMID 36189433)
- [bisphenol F co-treated with Tretinoin] results in decreased expression of BAG3 mRNA (PMID 30951980)
- [mono-(2-ethylhexyl)phthalate co-treated with Tretinoin] results in increased expression of BAIAP2L1 mRNA (PMID 36189433)
- [mono-(2-ethylhexyl)phthalate co-treated with Tretinoin] results in decreased expression of BARHL2 mRNA (PMID 36189433)
- [mono-(2-ethylhexyl)phthalate co-treated with Tretinoin] results in decreased expression of BCAN mRNA (PMID 36189433)
- [bisphenol S co-treated with Tretinoin] results in decreased expression of BCL3 mRNA (PMID 30951980)
- [mono-(2-ethylhexyl)phthalate co-treated with Tretinoin] results in decreased expression of BDNF mRNA (PMID 36189433)
- [mono-(2-ethylhexyl)phthalate co-treated with Tretinoin] results in decreased expression of BFSP2 mRNA (PMID 36189433)
- [Tretinoin co-treated with Cholecalciferol] results in increased expression of BGLAP (PMID 17170073)
- Tretinoin inhibits the reaction [[Ascorbic Acid co-treated with beta-glycerophosphoric acid co-treated with Dexamethasone co-treated with INS protein] results in increased expression of BGLAP mRNA] (PMID 32473317)
- [mono-(2-ethylhexyl)phthalate co-treated with Tretinoin] results in increased expression of BGLAP3 mRNA (PMID 36189433)
- [bisphenol A co-treated with Tretinoin] results in decreased expression of BGN mRNA (PMID 30951980)
- [bisphenol F co-treated with Tretinoin] results in decreased expression of BGN mRNA (PMID 30951980)
- [bisphenol S co-treated with Tretinoin] results in decreased expression of BGN mRNA (PMID 30951980)
- [bisphenol F co-treated with Tretinoin] results in decreased expression of BHLHE40 mRNA (PMID 30951980)
- [mono-(2-ethylhexyl)phthalate co-treated with Tretinoin] results in increased expression of BIK mRNA (PMID 36189433)
- [mono-(2-ethylhexyl)phthalate co-treated with Tretinoin] results in decreased expression of BLK mRNA (PMID 36189433)
- [mono-(2-ethylhexyl)phthalate co-treated with Tretinoin] results in decreased expression of BLNK mRNA (PMID 36189433)
- RARA protein inhibits the reaction [Tretinoin results in increased activity of [CLOCK protein binds to BMAL1 protein]] (PMID 17069763)
- Tretinoin results in increased activity of [CLOCK protein binds to BMAL1 protein] (PMID 17069763)
- [bisphenol S co-treated with Tretinoin] results in decreased expression of BMP3 mRNA (PMID 30951980)
- [mono-(2-ethylhexyl)phthalate co-treated with Tretinoin] results in decreased expression of BMP3 mRNA (PMID 36189433)
- [bisphenol A co-treated with Tretinoin] results in decreased expression of BMP4 mRNA (PMID 30951980)
- [bisphenol F co-treated with Tretinoin] results in decreased expression of BMP4 mRNA (PMID 30951980)
- [bisphenol S co-treated with Tretinoin] results in decreased expression of BMP4 mRNA (PMID 30951980)
- SHH protein promotes the reaction [Tretinoin results in increased expression of BMP7 mRNA] (PMID 15996115)
- Tretinoin inhibits the reaction [[FSHB protein co-treated with LHB protein co-treated with Testosterone] results in increased expression of BMP7 mRNA] (PMID 22285649)
- [bisphenol A co-treated with Tretinoin] results in decreased expression of BMPER mRNA (PMID 30951980)
- [bisphenol F co-treated with Tretinoin] results in decreased expression of BMPER mRNA (PMID 30951980)
- [mono-(2-ethylhexyl)phthalate co-treated with Tretinoin] results in decreased expression of BMPER mRNA (PMID 36189433)
- SOX11 protein promotes the reaction [Tretinoin results in increased expression of BNIP3 mRNA] (PMID 17055661)
- [mono-(2-ethylhexyl)phthalate co-treated with Tretinoin] results in decreased expression of BPIFA6 mRNA (PMID 36189433)
- [mono-(2-ethylhexyl)phthalate co-treated with Tretinoin] results in decreased expression of BPIFB1 mRNA (PMID 36189433)
- [mono-(2-ethylhexyl)phthalate co-treated with Tretinoin] results in decreased expression of BRINP3 mRNA (PMID 36189433)
- [mono-(2-ethylhexyl)phthalate co-treated with Tretinoin] results in increased expression of BTN1A1 mRNA (PMID 36189433)
- [mono-(2-ethylhexyl)phthalate co-treated with Tretinoin] results in increased expression of BTNL9 mRNA (PMID 36189433)
- [mono-(2-ethylhexyl)phthalate co-treated with Tretinoin] results in decreased expression of C1QL2 mRNA (PMID 36189433)
- [bisphenol S co-treated with Tretinoin] results in decreased expression of C1QTNF7 mRNA (PMID 30951980)
- [mono-(2-ethylhexyl)phthalate co-treated with Tretinoin] results in decreased expression of C1RB mRNA (PMID 36189433)
- [mono-(2-ethylhexyl)phthalate co-treated with Tretinoin] results in decreased expression of C1S2 mRNA (PMID 36189433)
- [mono-(2-ethylhexyl)phthalate co-treated with Tretinoin] results in increased expression of C2CD4A mRNA (PMID 36189433)
- [mono-(2-ethylhexyl)phthalate co-treated with Tretinoin] results in increased expression of C2CD4C mRNA (PMID 36189433)
- [mono-(2-ethylhexyl)phthalate co-treated with Tretinoin] results in increased expression of C2CD6 mRNA (PMID 36189433)
- [mono-(2-ethylhexyl)phthalate co-treated with Tretinoin] results in decreased expression of CABLES1 mRNA (PMID 36189433)
- [mono-(2-ethylhexyl)phthalate co-treated with Tretinoin] results in decreased expression of CABP1 mRNA (PMID 36189433)
- [bisphenol F co-treated with Tretinoin] results in decreased expression of CACNG7 mRNA (PMID 30951980)
- [mono-(2-ethylhexyl)phthalate co-treated with Tretinoin] results in decreased expression of CADM3 mRNA (PMID 36189433)
- [mono-(2-ethylhexyl)phthalate co-treated with Tretinoin] results in increased expression of CALN1 mRNA (PMID 36189433)
- [mono-(2-ethylhexyl)phthalate co-treated with Tretinoin] results in increased expression of CAMK2N1 mRNA (PMID 36189433)
- Tretinoin inhibits the reaction [Hydrogen Peroxide results in increased activity of CAPN2 protein] (PMID 17460283)
- Tretinoin inhibits the reaction [Hydrogen Peroxide results in increased expression of CAPN2 mRNA] (PMID 17460283)
- [bisphenol F co-treated with Tretinoin] results in decreased expression of CAPN6 mRNA (PMID 30951980)
- [bisphenol S co-treated with Tretinoin] results in decreased expression of CAPN6 mRNA (PMID 30951980)
- [mono-(2-ethylhexyl)phthalate co-treated with Tretinoin] results in increased expression of CAPN6 mRNA (PMID 36189433)
- [mono-(2-ethylhexyl)phthalate co-treated with Tretinoin] results in decreased expression of CAPN8 mRNA (PMID 36189433)
- [mono-(2-ethylhexyl)phthalate co-treated with Tretinoin] results in decreased expression of CAR10 mRNA (PMID 36189433)
- [mono-(2-ethylhexyl)phthalate co-treated with Tretinoin] results in increased expression of CAR11 mRNA (PMID 36189433)
- [bisphenol F co-treated with Tretinoin] results in decreased expression of CAR2 mRNA (PMID 30951980)
- [mono-(2-ethylhexyl)phthalate co-treated with Tretinoin] results in decreased expression of CARD11 mRNA (PMID 36189433)
- [mono-(2-ethylhexyl)phthalate co-treated with Tretinoin] results in decreased expression of CARD14 mRNA (PMID 36189433)
- [bisphenol S co-treated with Tretinoin] results in decreased expression of CARD19 mRNA (PMID 30951980)
- 4-(4-fluorophenyl)-2-(4-hydroxyphenyl)-5-(4-pyridyl)imidazole inhibits the reaction [Tretinoin results in increased activity of CASP3 protein] (PMID 16712891)
- benzoylcarbonyl-aspartyl-glutamyl-valyl-aspartyl-fluoromethyl ketone inhibits the reaction [Tretinoin results in increased activity of CASP3 protein] (PMID 16291826)
- MAPT protein promotes the reaction [Tretinoin results in increased activity of CASP3 protein] (PMID 16417947)
- pyrazolanthrone inhibits the reaction [Tretinoin results in increased activity of CASP3 protein] (PMID 16712891)
- [Tretinoin co-treated with U 0126] results in increased cleavage of CASP3 protein (PMID 17026715)
- Tretinoin promotes the reaction [Arsenic Trioxide results in increased activity of CASP3 protein] (PMID 15688020)
- Tretinoin promotes the reaction [pevonedistat results in increased cleavage of and results in increased activity of CASP3 protein] (PMID 22110742)
- Tretinoin promotes the reaction [Tretinoin results in increased activity of CASP3 protein] (PMID 16417947)
- Tretinoin promotes the reaction [Arsenic Trioxide results in increased cleavage of CASP7 protein] (PMID 15688020)
- benzyloxycarbonyl-leucyl-glutamyl-histidyl-aspartic acid fluoromethyl ketone inhibits the reaction [Tretinoin results in increased activity of CASP9 protein] (PMID 16291826)
- [mono-(2-ethylhexyl)phthalate co-treated with Tretinoin] results in decreased expression of CATSPER4 mRNA (PMID 36189433)
- [mono-(2-ethylhexyl)phthalate co-treated with Tretinoin] results in decreased expression of CBLN1 mRNA (PMID 36189433)
- [mono-(2-ethylhexyl)phthalate co-treated with Tretinoin] results in decreased expression of CBLN2 mRNA (PMID 36189433)
- EHMT2 protein promotes the reaction [Tretinoin promotes the reaction [CBX1 protein binds to POU5F1 promoter]] (PMID 16415856)
- EHMT2 protein promotes the reaction [Tretinoin promotes the reaction [CBX1 protein binds to ZFP42 promoter]] (PMID 16415856)
- Tretinoin promotes the reaction [[H3F4 protein modified form binds to CBX1 protein] which binds to POU5F1 promoter] (PMID 16415856)
- Tretinoin promotes the reaction [[H3F4 protein modified form binds to CBX1 protein] which binds to ZFP42 promoter] (PMID 16415856)
- [mono-(2-ethylhexyl)phthalate co-treated with Tretinoin] results in increased expression of CCDC160 mRNA (PMID 36189433)
- [mono-(2-ethylhexyl)phthalate co-treated with Tretinoin] results in decreased expression of CCDC187 mRNA (PMID 36189433)
- [mono-(2-ethylhexyl)phthalate co-treated with Tretinoin] results in increased expression of CCDC3 mRNA (PMID 36189433)
- [bisphenol A co-treated with Tretinoin] results in decreased expression of CCDC38 mRNA (PMID 30951980)
- [bisphenol S co-treated with Tretinoin] results in decreased expression of CCDC38 mRNA (PMID 30951980)
- [mono-(2-ethylhexyl)phthalate co-treated with Tretinoin] results in decreased expression of CCDC63 mRNA (PMID 36189433)
- [mono-(2-ethylhexyl)phthalate co-treated with Tretinoin] results in decreased expression of CCDC68 mRNA (PMID 36189433)
- [bisphenol A co-treated with Tretinoin] results in decreased expression of CCDC80 mRNA (PMID 30951980)
- [bisphenol F co-treated with Tretinoin] results in decreased expression of CCDC80 mRNA (PMID 30951980)
- [bisphenol S co-treated with Tretinoin] results in decreased expression of CCDC80 mRNA (PMID 30951980)
- [mono-(2-ethylhexyl)phthalate co-treated with Tretinoin] results in increased expression of CCDC88B mRNA (PMID 36189433)
- [mono-(2-ethylhexyl)phthalate co-treated with Tretinoin] results in decreased expression of CCDC92B mRNA (PMID 36189433)
- [mono-(2-ethylhexyl)phthalate co-treated with Tretinoin] results in decreased expression of CCDC9B mRNA (PMID 36189433)
- [mono-(2-ethylhexyl)phthalate co-treated with Tretinoin] results in decreased expression of CCL17 mRNA (PMID 36189433)
- [bisphenol A co-treated with Tretinoin] results in decreased expression of CCN1 mRNA (PMID 30951980)
- [bisphenol F co-treated with Tretinoin] results in decreased expression of CCN1 mRNA (PMID 30951980)
- [bisphenol S co-treated with Tretinoin] results in decreased expression of CCN1 mRNA (PMID 30951980)
- [bisphenol A co-treated with Tretinoin] results in decreased expression of CCN2 mRNA (PMID 30951980)
- [bisphenol F co-treated with Tretinoin] results in decreased expression of CCN2 mRNA (PMID 30951980)
- [bisphenol S co-treated with Tretinoin] results in decreased expression of CCN2 mRNA (PMID 30951980)
- [bisphenol A co-treated with Tretinoin] results in decreased expression of CCN4 mRNA (PMID 30951980)
- [bisphenol F co-treated with Tretinoin] results in decreased expression of CCN4 mRNA (PMID 30951980)
- [bisphenol S co-treated with Tretinoin] results in decreased expression of CCN4 mRNA (PMID 30951980)
- [Tretinoin results in increased activity of RXRA protein] which results in increased expression of CCNE1 mRNA (PMID 20035057)
- [mono-(2-ethylhexyl)phthalate co-treated with Tretinoin] results in decreased expression of CD1D2 mRNA (PMID 36189433)
- [mono-(2-ethylhexyl)phthalate co-treated with Tretinoin] results in increased expression of CD22 mRNA (PMID 36189433)
- [bisphenol A co-treated with Tretinoin] results in decreased expression of CD248 mRNA (PMID 30951980)
- [bisphenol F co-treated with Tretinoin] results in decreased expression of CD248 mRNA (PMID 30951980)
- [mono-(2-ethylhexyl)phthalate co-treated with Tretinoin] results in increased expression of CD27 mRNA (PMID 36189433)
- [mono-(2-ethylhexyl)phthalate co-treated with Tretinoin] results in decreased expression of CD34 mRNA (PMID 36189433)
- AGN 193109 inhibits the reaction [Tretinoin results in increased expression of CD36 mRNA] (PMID 16505366)
- [mono-(2-ethylhexyl)phthalate co-treated with Tretinoin] results in increased expression of CD38 mRNA (PMID 36189433)
- [bisphenol A co-treated with Tretinoin] results in decreased expression of CD40 mRNA (PMID 30951980)
- [bisphenol F co-treated with Tretinoin] results in decreased expression of CD40 mRNA (PMID 30951980)
- [bisphenol A co-treated with Tretinoin] results in decreased expression of CD44 mRNA (PMID 30951980)
- [bisphenol F co-treated with Tretinoin] results in decreased expression of CD44 mRNA (PMID 30951980)
- [bisphenol S co-treated with Tretinoin] results in decreased expression of CD44 mRNA (PMID 30951980)
- [bisphenol F co-treated with Tretinoin] results in decreased expression of CD55 mRNA (PMID 30951980)
- [bisphenol S co-treated with Tretinoin] results in decreased expression of CD55 mRNA (PMID 30951980)
- [mono-(2-ethylhexyl)phthalate co-treated with Tretinoin] results in decreased expression of CD74 mRNA (PMID 36189433)
- [mono-(2-ethylhexyl)phthalate co-treated with Tretinoin] results in decreased expression of CD86 mRNA (PMID 36189433)
- [bisphenol F co-treated with Tretinoin] results in decreased expression of CDC42EP1 mRNA (PMID 30951980)
- [bisphenol F co-treated with Tretinoin] results in decreased expression of CDCP1 mRNA (PMID 30951980)
- [bisphenol S co-treated with Tretinoin] results in decreased expression of CDCP1 mRNA (PMID 30951980)
- [bisphenol F co-treated with Tretinoin] results in decreased expression of CDH1 mRNA (PMID 30951980)
- [bisphenol S co-treated with Tretinoin] results in decreased expression of CDH1 mRNA (PMID 30951980)
- [perfluorooctane sulfonic acid co-treated with Tretinoin] results in decreased expression of CDH1 mRNA (PMID 23948355)
- [perfluorooctanoic acid co-treated with Tretinoin] results in decreased expression of CDH1 mRNA (PMID 23948355)
- [bisphenol F co-treated with Tretinoin] results in decreased expression of CDH3 mRNA (PMID 30951980)
- [bisphenol S co-treated with Tretinoin] results in decreased expression of CDH3 mRNA (PMID 30951980)
- [mono-(2-ethylhexyl)phthalate co-treated with Tretinoin] results in decreased expression of CDH8 mRNA (PMID 36189433)
- [mono-(2-ethylhexyl)phthalate co-treated with Tretinoin] results in increased expression of CDK15 mRNA (PMID 36189433)
- [bisphenol A co-treated with Tretinoin] results in decreased expression of CDKN2B mRNA (PMID 30951980)
- [bisphenol F co-treated with Tretinoin] results in decreased expression of CDKN2B mRNA (PMID 30951980)
- [bisphenol S co-treated with Tretinoin] results in decreased expression of CDKN2D mRNA (PMID 30951980)
- [mono-(2-ethylhexyl)phthalate co-treated with Tretinoin] results in increased expression of CDR2L mRNA (PMID 36189433)
- [mono-(2-ethylhexyl)phthalate co-treated with Tretinoin] results in increased expression of CDX1 mRNA (PMID 36189433)
- Tretinoin inhibits the reaction [CEBPA protein binds to RETN promoter] (PMID 15047602)
- [mono-(2-ethylhexyl)phthalate co-treated with Tretinoin] results in increased expression of CEBPE mRNA (PMID 36189433)
- [mono-(2-ethylhexyl)phthalate co-treated with Tretinoin] results in increased expression of CELA3B mRNA (PMID 36189433)
- [mono-(2-ethylhexyl)phthalate co-treated with Tretinoin] results in increased expression of CELF4 mRNA (PMID 36189433)
- [bisphenol S co-treated with Tretinoin] results in decreased expression of CEROX1 mRNA (PMID 30951980)
- [bisphenol A co-treated with Tretinoin] results in decreased expression of CERS1 mRNA (PMID 30951980)
- [bisphenol F co-treated with Tretinoin] results in decreased expression of CERS1 mRNA (PMID 30951980)
- [bisphenol S co-treated with Tretinoin] results in decreased expression of CERS1 mRNA (PMID 30951980)
- [mono-(2-ethylhexyl)phthalate co-treated with Tretinoin] results in increased expression of CFAP161 mRNA (PMID 36189433)
- [mono-(2-ethylhexyl)phthalate co-treated with Tretinoin] results in decreased expression of CFAP52 mRNA (PMID 36189433)
- [mono-(2-ethylhexyl)phthalate co-treated with Tretinoin] results in increased expression of CFAP99 mRNA (PMID 36189433)
- Chlorpyrifos promotes the reaction [Tretinoin results in increased expression of CFD mRNA] (PMID 28291828)
- Lithium Chloride inhibits the reaction [Chlorpyrifos promotes the reaction [Tretinoin results in increased expression of CFD mRNA]] (PMID 28291828)
- Lithium Chloride inhibits the reaction [Tretinoin results in increased expression of CFD mRNA] (PMID 28291828)
- [mono-(2-ethylhexyl)phthalate co-treated with Tretinoin] results in increased expression of CGN mRNA (PMID 36189433)
- [mono-(2-ethylhexyl)phthalate co-treated with Tretinoin] results in decreased expression of CH25H mRNA (PMID 36189433)
- [mono-(2-ethylhexyl)phthalate co-treated with Tretinoin] results in increased expression of CHAC1 mRNA (PMID 36189433)
- [Bucladesine co-treated with Tretinoin] results in increased activity of CHAT protein (PMID 16724269)
- [Tretinoin co-treated with Bucladesine] results in increased activity of CHAT protein (PMID 29665406)
- [bisphenol S co-treated with Tretinoin] results in decreased expression of CHL1 mRNA (PMID 30951980)
- [mono-(2-ethylhexyl)phthalate co-treated with Tretinoin] results in decreased expression of CHL1 mRNA (PMID 36189433)
- [mono-(2-ethylhexyl)phthalate co-treated with Tretinoin] results in decreased expression of CHODL mRNA (PMID 36189433)
- [mono-(2-ethylhexyl)phthalate co-treated with Tretinoin] results in decreased expression of CHRM2 mRNA (PMID 36189433)
- [mono-(2-ethylhexyl)phthalate co-treated with Tretinoin] results in decreased expression of CHRM3 mRNA (PMID 36189433)
- Tretinoin promotes the reaction [epibatidine binds to CHRNA3 protein] (PMID 17203487)
- Tretinoin promotes the reaction [epibatidine binds to CHRNA4 protein] (PMID 17203487)
- [bisphenol F co-treated with Tretinoin] results in decreased expression of CHRNB1 mRNA (PMID 30951980)
- [mono-(2-ethylhexyl)phthalate co-treated with Tretinoin] results in decreased expression of CHRND mRNA (PMID 36189433)
- [mono-(2-ethylhexyl)phthalate co-treated with Tretinoin] results in decreased expression of CHST11 mRNA (PMID 36189433)
- [bisphenol S co-treated with Tretinoin] results in decreased expression of CHST14 mRNA (PMID 30951980)
- [mono-(2-ethylhexyl)phthalate co-treated with Tretinoin] results in decreased expression of CHST8 mRNA (PMID 36189433)
- [mono-(2-ethylhexyl)phthalate co-treated with Tretinoin] results in increased expression of CIDEA mRNA (PMID 36189433)
- [mono-(2-ethylhexyl)phthalate co-treated with Tretinoin] results in decreased expression of CIITA mRNA (PMID 36189433)
- [mono-(2-ethylhexyl)phthalate co-treated with Tretinoin] results in increased expression of CITED4 mRNA (PMID 36189433)
- [mono-(2-ethylhexyl)phthalate co-treated with Tretinoin] results in decreased expression of CKM mRNA (PMID 36189433)
- [mono-(2-ethylhexyl)phthalate co-treated with Tretinoin] results in decreased expression of CKMT1 mRNA (PMID 36189433)
- [mono-(2-ethylhexyl)phthalate co-treated with Tretinoin] results in decreased expression of CLCA1 mRNA (PMID 36189433)
- [mono-(2-ethylhexyl)phthalate co-treated with Tretinoin] results in increased expression of CLCA3A2 mRNA (PMID 36189433)
- [mono-(2-ethylhexyl)phthalate co-treated with Tretinoin] results in increased expression of CLDN11 mRNA (PMID 36189433)
- [mono-(2-ethylhexyl)phthalate co-treated with Tretinoin] results in decreased expression of CLDN2 mRNA (PMID 36189433)
- [bisphenol F co-treated with Tretinoin] results in decreased expression of CLDN3 mRNA (PMID 30951980)
- [bisphenol A co-treated with Tretinoin] results in decreased expression of CLDN4 mRNA (PMID 30951980)
- [bisphenol F co-treated with Tretinoin] results in decreased expression of CLDN4 mRNA (PMID 30951980)
